benzenesulfonate degradation

Organisms with evidence: not recorded in this copy
Source: MetaCyc

Identifier: DESULFONATION-PWY
Pathway class: Sulfoaromatic Compound Degradation
Expected taxonomic range: Pseudomonadota

Reactions in order:
1. benzenesulfonate + NADH + oxygen => sulfite + NAD+ + catechol (EC 1.14.12.-; BSDOSALCAL-RXN)
   enzyme: benzenesulfonate dioxygenase system, gene not recorded (protein benzenesulfonate dioxygenase system, oxygenase component + benzenesulfonate dioxygenase system, reductase component)
   enzyme: benzenesulfonate,NADH:oxygen oxidoreductase (2,3-hydroxylating, catechol-forming), gene not recorded (protein orthanilate dioxygenase system, reductase component + orthanilate dioxygenase system, oxygenase component)
